Protein complexes predicted from mass spectrometry experiments, hu.MAP 3.0, confidence level 6 of 6 (1 is the highest)
Organism: Homo sapiens
Each line gives the genes, then the name.

COPE, CD74, COPB2, ARCN1, COPB1, COPA, COPZ1, KCNJ10, CYP4F3, KCNJ12, COPZ2, COPG2, COPG1 -> Complex 11357.1
KCNJ12, ADCK2, TMEM168, KCNMB3 -> Complex 11358.1
EPN2, RBM46, EPN3, REV1 -> Complex 11359.1
RAB36, RILP, OSBPL1A -> Complex 11360.1
PFDN1, KATNA1, FBXW4, VBP1, PRKG2, KRTAP13-3, DCAF12, TIPARP, MARCHF9, PFDN5, KATNB1, KATNAL1, MTFR1L, KATNBL1, RC3H2, PFDN4, WSB2, PFDN2 -> Complex 11361.1
SCYL2, FAM114A1 -> Complex 11362.1
CSRP2, OR2L13, ZC3HAV1L, GPX7, THYN1 -> Complex 11363.1
TNNT1, TNNI3, CD33, TNNC1, C22orf39, MYO3A -> Complex 11364.1
P2RY10, ITPK1 -> Complex 11365.1
ABCC5, SIGIRR, RASGEF1A, SLC30A2, SLC23A2 -> Complex 11366.1
RBMXL2, FAM228A, RFK, TRIM31 -> Complex 11367.1
LSAMP, DNAAF2 -> Complex 11368.1
NETO1, PIGB, CRLF2 -> Complex 11369.1
CPEB1, CCDC88C -> Complex 11370.1
MAPKAPK2, TTPAL -> Complex 11371.1
HELZ, SMOC2 -> Complex 11372.1
VWC2L, ERI3, NCOA1, SPX -> Complex 11373.1
MME, ADD2, ANKRD29 -> Complex 11374.1
OTC, POLG -> Complex 11375.1
HMOX2, RETREG1, SELENOK -> Complex 11376.1
CA5A, PITRM1, CGB2, C8orf58, Q8WTQ1, P2RY11 -> Complex 11377.1
SIRPA, SIRPB1, SIRPG -> Complex 11378.1
FUT7, RNPEP, GPR160 -> Complex 11379.1
INS, ACHE, PRSS12, MFAP5, B4GALNT3, SEMA3G -> Complex 11380.1
STK38, MOB2, MOB1B, MOB1A, LATS2, STK38L -> Complex 11381.1
TBC1D4, CEP85L, TBC1D1, TP53INP1 -> Complex 11382.1
SLC16A7, SLC43A1, SLC22A5, EIF2D, SLC6A8, PIGW, SLC25A42, SLC43A2, NIPA2, SLC49A4, YIPF3, SLC22A4 -> Complex 11383.1
PRR22, DDI1 -> Complex 11384.1
LAT, CHRNA1, CLDN17, TSPAN5, ZDHHC20, LCLAT1, ASPNAT, TRPV3, SNX25, ZDHHC6, TMEM248 -> Complex 11385.1
SYNGR1, O60224, RIC1, RGP1 -> Complex 11386.1
H2AB1, P0C5Z0, ZNF335 -> Complex 11387.1
A0A0B4J2D5, PRKN -> Complex 11388.1
LDLRAD4, SMAD9, GAS7, ZFYVE9, ACO1, SMAD3, SMAD2, RNF168 -> Complex 11389.1
KDELR1, ELOVL3 -> Complex 11390.1
CCDC50, TACO1 -> Complex 11391.1
RNF20, WAC -> Complex 11392.1
C2CD4B, MACF1, ADAMTS13, ALPK2, FZD3 -> Complex 11393.1
CES1, PRXL2A -> Complex 11394.1
UBE2A, UBE2B, NUDT16, COL20A1 -> Complex 11395.1
EN2, MPLKIP, NDOR1 -> Complex 11396.1
